EC 2.5.1 (BRENDA)
BRENDA pathways: isoprenoid biosynthesis
KEGG pathways: Biosynthesis of ansamycins; Biosynthesis of secondary metabolites; Chlorocyclohexane and chlorobenzene degradation; Cysteine and methionine metabolism; Folate biosynthesis; Glutathione metabolism; Microbial metabolism in diverse environments; Porphyrin metabolism; Sulfur metabolism; Terpenoid backbone biosynthesis; Tryptophan metabolism
MetaCyc pathways: 3-amino-5-hydroxybenzoate biosynthesis; 5-N-acetylardeemin biosynthesis; CMP-N-acetyl-7-O-acetylneuraminate biosynthesis; CMP-diacetamido-8-epilegionaminic acid biosynthesis; Escherichia coli serotype O:149/Shigella boydii serotype O1 O antigen biosynthesis; acetylaszonalenin biosynthesis; aflatrem biosynthesis; alizarin biosynthesis; alpha-cyclopiazonate biosynthesis; aminopropylcadaverine biosynthesis; anditomin biosynthesis; aspoquinolone biosynthesis; aurachin A, B, C and D biosynthesis; aurachin RE biosynthesis; brassicicene C biosynthesis; carrageenan biosynthesis; colanic acid (Escherichia coli K12) biosynthesis; daurichromenate biosynthesis; dodecaprenyl diphosphate biosynthesis; domoic acid biosynthesis; fusicoccin A biosynthesis; gamma-hexachlorocyclohexane degradation; geranylgeranyl diphosphate biosynthesis; hyperxanthone E biosynthesis; indole glucosinolate activation (intact plant cell); kainate biosynthesis; kievitone biosynthesis; lolitrem B biosynthesis; lyngbyatoxin biosynthesis; methyl phomopsenoate biosynthesis; neurosporaxanthin biosynthesis; ophiobolin F biosynthesis; paspaline biosynthesis; paxilline and diprenylpaxilline biosynthesis; penigequinolone biosynthesis; plaunotol biosynthesis; roquefortine C biosynthesis; rubber biosynthesis; seleno-amino acid biosynthesis (plants); stellatic acid biosynthesis; stephacidin A biosynthesis; terrequinone A biosynthesis; tridecaprenyl diphosphate biosynthesis; viridicatumtoxin biosynthesis; wighteone and luteone biosynthesis